FucR regulon
Citrobacter koseri ATCC BAA-895, RegPrecise 3

Biological process: Fucose utilization
Effector: L-fuculose-1-phosphate
Regulator family: DeoR
Regulator locus tag: CKO_04166
Regulog: FucR - Enterobacteriales
Regulator type: Transcription factor
Regulation mode: activator
Size: 6 genes in 3 operons
Method: comparative genomics reconstruction; positions are relative to the first gene's start codon

Regulated operons:
- aldA. Site: TTGCCCGTTTGCGGAAATTTACGCTCAAACGGGCAA at -218 (score 6.4). Genes: aldA (CKO_01448): Aldehyde dehydrogenase A (EC 1.2.1.22) / Glycolaldehyde dehydrogenase (EC 1.2.1.21).
- fucA. Sites: ATGACCGATTTAATTTATTACTGCGAAAACGGGCAT at -281 (score 7.6); ATGCCCGTTTGGATAAATAATATTAAGAGCGGTCAT at -225 (score 6). Genes: fucA (CKO_04159): L-fuculose phosphate aldolase (EC 4.1.2.17).
- fucP-fucI-CKO_04162-fucK. Sites: ATGACCGCTCTTAATATTATTTATCCAAACGGGCAT at -366 (score 6); ATGCCCGTTTTCGCAGTAATAAATTAAATCGGTCAT at -310 (score 7.6). Genes: fucP (CKO_04160): L-fucose transporter; fucI (CKO_04161): L-fucose isomerase (EC 5.3.1.25); CKO_04162: hypothetical protein; fucK (CKO_04163): L-fuculokinase (EC 2.7.1.51).
